Curated chemical-gene interactions, Comparative Toxicogenomics Database
Organism: Mus musculus

The compound results in decreased expression of mRNA:
- Cidec, Fabp4 (PMID 29787037)

The compound results in increased expression of mRNA:
- Gclc, Nqo1 (PMID 22851183)

The compound results in decreased secretion of protein:
- Adipoq (PMID 17452443)

The compound results in increased secretion of protein:
- Cfd (PMID 17452443)

Interactions in context:
- the compound inhibits the reaction [Palmitates results in increased secretion of ADIPOQ protein] (PMID 18303122)
- the compound inhibits the reaction [Rosiglitazone results in increased expression of CEBPA mRNA] (PMID 29787037)
- the compound inhibits the reaction [tributyltin results in increased expression of CEBPA mRNA] (PMID 29787037)
- the compound inhibits the reaction [di-n-butyltin results in increased expression of CIDEC mRNA] (PMID 29787037)
- the compound inhibits the reaction [Rosiglitazone results in increased expression of CIDEC mRNA] (PMID 29787037)
- the compound inhibits the reaction [tributyltin results in increased expression of CIDEC mRNA] (PMID 29787037)
- the compound affects the reaction [Diethylhexyl Phthalate affects the reaction [[Dexamethasone co-treated with Ascorbic Acid co-treated with beta-glycerophosphoric acid] affects the phosphorylation of CTNNB1 protein]] (PMID 28921615)
- the compound affects the reaction [mono-(2-ethylhexyl)phthalate affects the reaction [[Dexamethasone co-treated with Ascorbic Acid co-treated with beta-glycerophosphoric acid] affects the phosphorylation of CTNNB1 protein]] (PMID 28921615)
- EPHX2 gene results in decreased susceptibility to the compound (PMID 23152114)
- the compound inhibits the reaction [EPHX2 gene mutant form results in increased susceptibility to 2-(4-(2-carboxyethyl)phenethylamino)-5'-N-ethylcarboxamidoadenosine] (PMID 23152114)
- [the compound results in decreased activity of PPARG protein] which results in decreased expression of ERO1A mRNA (PMID 17452443)
- the compound inhibits the reaction [di-n-butyltin results in increased expression of FABP4 mRNA] (PMID 29787037)
- the compound inhibits the reaction [mono-(2-ethylhexyl)phthalate results in increased expression of FABP4 mRNA] (PMID 35421560)
- the compound inhibits the reaction [mono-benzyl phthalate results in increased expression of FABP4 mRNA] (PMID 35421560)
- the compound inhibits the reaction [monobutyl phthalate results in increased expression of FABP4 mRNA] (PMID 35421560)
- the compound inhibits the reaction [[Rosiglitazone co-treated with 1-Methyl-3-isobutylxanthine co-treated with Dexamethasone co-treated with INS1 protein] results in increased expression of FABP4 mRNA] (PMID 23086663)
- the compound inhibits the reaction [Rosiglitazone results in increased expression of FABP4 mRNA] (PMID 29787037)
- the compound inhibits the reaction [tributyltin results in increased expression of FABP4 mRNA] (PMID 29787037)
- the compound inhibits the reaction [[triflumizol co-treated with 1-Methyl-3-isobutylxanthine co-treated with Dexamethasone co-treated with INS1 protein] results in increased expression of FABP4 mRNA] (PMID 23086663)
- the compound inhibits the reaction [Rosiglitazone results in increased expression of FGF21 mRNA] (PMID 30382123)
- the compound inhibits the reaction [15-deoxy-delta(12,14)-prostaglandin J2 results in decreased secretion of IFNG protein] (PMID 16844232)
- the compound inhibits the reaction [ciglitazone results in decreased secretion of IFNG protein] (PMID 16844232)
- the compound results in decreased expression of and results in decreased secretion of IFNG protein (PMID 16091293)
- the compound inhibits the reaction [VCE-003 analog inhibits the reaction [lipopolysaccharide, E coli O55-B5 results in increased expression of IL1B mRNA]] (PMID 29338785)
- the compound inhibits the reaction [bisphenol A results in increased expression of IL6 mRNA] (PMID 30149043)
- the compound inhibits the reaction [[[INS protein co-treated with 1-Methyl-3-isobutylxanthine co-treated with Dexamethasone] co-treated with bisphenol A] results in increased activity of PPARG protein] (PMID 26944108)
- the compound inhibits the reaction [[Rosiglitazone co-treated with 1-Methyl-3-isobutylxanthine co-treated with Dexamethasone co-treated with INS1 protein] results in increased expression of LEP mRNA] (PMID 23086663)
- the compound inhibits the reaction [[Rosiglitazone co-treated with 1-Methyl-3-isobutylxanthine co-treated with Dexamethasone co-treated with INS1 protein] results in increased expression of LPL mRNA] (PMID 23086663)
- the compound inhibits the reaction [[triflumizol co-treated with 1-Methyl-3-isobutylxanthine co-treated with Dexamethasone co-treated with INS1 protein] results in increased expression of LEP mRNA] (PMID 23086663)
- the compound inhibits the reaction [[triflumizol co-treated with 1-Methyl-3-isobutylxanthine co-treated with Dexamethasone co-treated with INS1 protein] results in increased expression of LPL mRNA] (PMID 23086663)
- the compound inhibits the reaction [15-deoxy-delta(12,14)-prostaglandin J2 inhibits the reaction [LIF protein results in increased expression of STAT3 protein]] (PMID 19922793)
- the compound inhibits the reaction [15-deoxy-delta(12,14)-prostaglandin J2 inhibits the reaction [LIF protein results in increased phosphorylation of STAT3 protein]] (PMID 19922793)
- the compound inhibits the reaction [ciglitazone inhibits the reaction [LIF protein results in increased expression of STAT3 protein]] (PMID 19922793)
- the compound inhibits the reaction [ciglitazone inhibits the reaction [LIF protein results in increased phosphorylation of STAT3 protein]] (PMID 19922793)
- the compound inhibits the reaction [di-n-butyltin results in increased expression of LPL mRNA] (PMID 29787037)
- the compound inhibits the reaction [Rosiglitazone results in increased expression of LPL mRNA] (PMID 29787037)
- the compound inhibits the reaction [tributyltin results in increased expression of LPL mRNA] (PMID 29787037)
- the compound inhibits the reaction [delta(9)-tetrahydrocannabinolic acid inhibits the reaction [3-nitropropionic acid results in increased expression of NOS2 mRNA]] (PMID 28853159)
- the compound inhibits the reaction [VCE-003 analog inhibits the reaction [lipopolysaccharide, E coli O55-B5 results in increased expression of NOS2 mRNA]] (PMID 29338785)
- the compound inhibits the reaction [bisphenol A results in increased expression of POMC mRNA] (PMID 30149043)
- the compound binds to and results in decreased activity of PPARG protein (PMID 24155963)
- the compound inhibits the reaction [Cannabidiol analog results in increased expression of PPARG mRNA alternative form] (PMID 30382123)
- the compound inhibits the reaction [Rosiglitazone binds to and results in increased activity of PPARG protein] (PMID 24155963)
- the compound inhibits the reaction [Rosiglitazone results in increased activity of PPARG protein] (PMID 30033591)
- the compound inhibits the reaction [Rosiglitazone results in increased expression of PPARG mRNA] (PMID 29787037)
- the compound inhibits the reaction [tributyltin binds to and results in increased activity of PPARG protein] (PMID 24155963)
- the compound inhibits the reaction [tributyltin results in increased expression of PPARG mRNA] (PMID 29787037)
- the compound inhibits the reaction [Cannabidiol analog results in increased expression of TFAP2A mRNA] (PMID 30382123)
- the compound inhibits the reaction [delta(9)-tetrahydrocannabinolic acid inhibits the reaction [3-nitropropionic acid results in increased expression of TNF mRNA]] (PMID 28853159)

Effects on cell and tissue processes:
- the compound affects the reaction [Diethylhexyl Phthalate affects the reaction [[Dexamethasone co-treated with Ascorbic Acid co-treated with beta-glycerophosphoric acid] affects alkaline phosphatase activity]], in Mesenchymal Stem Cells, Cells, Cultured (PMID 28921615)
- the compound affects the reaction [mono-(2-ethylhexyl)phthalate affects the reaction [[Dexamethasone co-treated with Ascorbic Acid co-treated with beta-glycerophosphoric acid] affects alkaline phosphatase activity]], in Mesenchymal Stem Cells, Cells, Cultured (PMID 28921615)
- the compound inhibits the reaction [tributyltin results in increased apoptotic process], in Pancreas, Cell Line, Tumor (PMID 36613676)
- the compound inhibits the reaction [[[Dexamethasone co-treated with 1-Methyl-3-isobutylxanthine co-treated with INS1 protein] affects cellular lipid metabolic process] which results in increased abundance of Lipids], in Skull, Bone Marrow, Stromal Cells, Cell Line (PMID 34323617)
- the compound inhibits the reaction [butylbenzyl phthalate results in increased fat cell differentiation], in 3T3 Cells (PMID 24155963)
- the compound inhibits the reaction [butylparaben results in increased fat cell differentiation], in 3T3 Cells (PMID 24155963)
- the compound inhibits the reaction [propylparaben results in increased fat cell differentiation], in 3T3 Cells (PMID 24155963)
- the compound affects the reaction [di-n-butyltin affects lipid biosynthetic process], in Bone Marrow, Mesenchymal Stem Cells (PMID 29787037)
- the compound inhibits the reaction [Rosiglitazone results in increased lipid biosynthetic process], in Bone Marrow, Mesenchymal Stem Cells (PMID 29787037)
- the compound inhibits the reaction [tributyltin results in increased lipid biosynthetic process], in Bone Marrow, Mesenchymal Stem Cells (PMID 29787037)
- the compound inhibits the reaction [delta(9)-tetrahydrocannabinolic acid inhibits the reaction [3-nitropropionic acid affects locomotion involved in locomotory behavior]] (PMID 28853159)
- the compound inhibits the reaction [VCE-003 inhibits the reaction [lipopolysaccharide, E coli O55-B5 results in increased microglial cell activation]], in Pars Compacta (PMID 29338785)
- the compound inhibits the reaction [VCE-003 inhibits the reaction [[lipopolysaccharide, E coli O55-B5 results in increased microglial cell activation] which results in increased expression of AIF1 protein]], in Pars Compacta (PMID 29338785)
- the compound inhibits the reaction [VCE-003 inhibits the reaction [[lipopolysaccharide, E coli O55-B5 results in increased microglial cell activation] which results in increased expression of CD68 protein]], in Pars Compacta (PMID 29338785)
- the compound inhibits the reaction [EPHX2 gene mutant form promotes the reaction [2-(4-(2-carboxyethyl)phenethylamino)-5'-N-ethylcarboxamidoadenosine results in increased negative regulation of vasoconstriction]], in Aorta (PMID 23152114)
- the compound inhibits the reaction [PLAGL1 protein results in increased neutral lipid metabolic process], in Hepatocytes, Cell Line (PMID 36200916)

Compound: T 0070907 (MeSH C458508)
